MNXR137043: b-Glycerol phosphate transport in via proton symport

Reaction: carbamoyl phosphate (MNXM138) [side 1] + 2 glycerol 2-phosphate (MNXM2527) [side 1] = glycerol 2-phosphate (MNXM2527) [side 2]
Not balanced or not checked. Transport between compartments.
Compounds:
- carbamoyl phosphate (MNXM138; chebi:58228), CH2NO5P, charge -2, SMILES [H]N([H])C(=O)OP(=O)([O-])[O-]
- glycerol 2-phosphate (MNXM2527; chebi:58083), C3H7O6P, charge -2, SMILES O=P([O-])([O-])OC(CO)CO

The same reaction in each source database:
- ModelSEED rxn12518 (b-Glycerol phosphate transport in via proton symport): Carbamoylphosphate [outside] + 2 Glycerol 2-phosphate [outside] = 2 H+ [inside] + Glycerol 2-phosphate [inside]
